Organism: Drosophila melanogaster
Source: UbiBrowser, known E3 ligase substrates

Substrates (1):
- Bruce (BIR repeat containing ubiquitin-conjugating enzyme): PMID 20643358, 17880263

E3 family: BTB_3
E3 ubiquitin ligase: klhl10 (kelch like family member 10)
